Carbon-nitrogen hydrolase superfamily, BTD/VNN
Organism: Homo sapiens
Source: UniProt family, family

Members (3):
1. BTD, VNN1, VNN2